a ganglioside GM3 + UDP-N-acetyl-alpha-D-galactosamine = a ganglioside GM2 + UDP + H(+)
Rhea reaction RHEA:43268

Participants:
- a ganglioside GM3 [α-N-acetylneuraminyl-(2→3)-β-D-galactosyl-(1→4)-β-D-glucosyl-(1↔1)-ceramide(1−)]: CHEBI:79210; formula C27H43N2O21R2, charge -1; SMILES *C(=O)N[C@@H](CO[C@@H]1O[C@H](CO)[C@@H](O[C@@H]2O[C@H](CO)[C@H](O)[C@H](O[C@]3(C(=O)[O-])C[C@H](O)[C@@H](NC(C)=O)[C@H]([C@H](O)[C@H](O)CO)O3)[C@H]2O)[C@H](O)[C@H]1O)[C@@H](*)O
- UDP-N-acetyl-alpha-D-galactosamine [UDP-N-acetyl-α-D-galactosamine(2−)]: CHEBI:67138; formula C17H25N3O17P2, charge -2; SMILES CC(=O)N[C@H]1[C@@H](OP(=O)([O-])OP(=O)([O-])OC[C@H]2O[C@@H](n3ccc(=O)[nH]c3=O)[C@H](O)[C@@H]2O)O[C@H](CO)[C@H](O)[C@@H]1O
- a ganglioside GM2 [N-acetyl-β-D-galactosaminyl-(1→4)-[α-N-acetylneuraminyl-(2→3)]-β-D-galactosyl-(1→4)-β-D-glucosyl-(1↔1)-ceramide(1−)]: CHEBI:79218; formula C35H56N3O26R2, charge -1; SMILES *C(=O)N[C@@H](CO[C@@H]1O[C@H](CO)[C@@H](O[C@@H]2O[C@H](CO)[C@H](O[C@@H]3O[C@H](CO)[C@H](O)[C@H](O)[C@H]3NC(C)=O)[C@H](O[C@]3(C(=O)[O-])C[C@H](O)[C@@H](NC(C)=O)[C@H]([C@H](O)[C@H](O)CO)O3)[C@H]2O)[C@H](O)[C@H]1O)[C@@H](*)O
- UDP [UDP(3−)]: CHEBI:58223; formula C9H11N2O12P2, charge -3; SMILES O=c1ccn([C@@H]2O[C@H](COP(=O)([O-])OP(=O)([O-])[O-])[C@@H](O)[C@H]2O)c(=O)[nH]1
- H(+) [hydron]: CHEBI:15378; formula H, charge 1; SMILES [H+]
Reaction SMILES (left to right): *C(=O)N[C@@H](CO[C@@H]1O[C@H](CO)[C@@H](O[C@@H]2O[C@H](CO)[C@H](O)[C@H](O[C@]3(C(=O)[O-])C[C@H](O)[C@@H](NC(C)=O)[C@]([H])([C@H](O)[C@H](O)CO)O3)[C@H]2O)[C@H](O)[C@H]1O)[C@@H](*)O.CC(=O)N[C@H]1[C@@H](OP(=O)([O-])OP(=O)([O-])OC[C@H]2O[C@@H](N3C=CC(=O)NC3=O)[C@H](O)[C@@H]2O)O[C@H](CO)[C@H](O)[C@@H]1O>>*C(=O)N[C@@H](CO[C@@H]1O[C@H](CO)[C@@H](O[C@@H]2O[C@H](CO)[C@H](O[C@@H]3O[C@H](CO)[C@H](O)[C@H](O)[C@H]3NC(C)=O)[C@H](O[C@]3(C(=O)[O-])C[C@H](O)[C@@H](NC(C)=O)[C@]([H])([C@H](O)[C@H](O)CO)O3)[C@H]2O)[C@H](O)[C@H]1O)[C@@H](*)O.O=C1C=CN([C@@H]2O[C@H](COP(=O)([O-])OP(=O)([O-])[O-])[C@@H](O)[C@H]2O)C(=O)N1.[H+]
Status: approved, chemically balanced.
General form of 1 reaction(s):
- a ganglioside GM3 (d18:1(4E)) + UDP-N-acetyl-alpha-D-galactosamine = a ganglioside GM2 (d18:1(4E)) + UDP + H(+) (RHEA:12588)

Enzymes curated in Swiss-Prot (3 proteins, 3 organisms):
- Homo sapiens (Human): B4GALNT1, Beta-1,4 N-acetylgalactosaminyltransferase 1 (Q00973; physiological direction left-to-right; experimental; PMID:7487055, PMID:7890749)
- Rattus norvegicus (Rat): B4galnt1, Beta-1,4 N-acetylgalactosaminyltransferase 1 (Q10468; physiological direction left-to-right; experimental; PMID:1606358, PMID:7980468)
- Mus musculus (Mouse): B4galnt1, Beta-1,4 N-acetylgalactosaminyltransferase 1 (Q09200; physiological direction left-to-right; by similarity)

Literature: PMID:7487055, PMID:7980468
